PATL1: pathway-derived functional interactions
Reactome functional interaction network. Organism: Homo sapiens.

- PATL1 is acted on by [catalysis] DCP1A, DCP1B, DCP2, DDX6, EDC3, EDC4, XRN1.
- PATL1 is functionally linked, without direction, to [same complex] LSM1, LSM2, LSM3, LSM4, LSM5, LSM6, LSM7.